Glycyrrhetinic Acid
organism not stated, Comparative Toxicogenomics Database, MeSH D006034

Glycyrrhetinic Acid results in decreased activity of protein:
- HSD11B2 (PMID 9683905)

Effects on cell and tissue processes:
- Glycyrrhetinic Acid promotes the reaction [trichostatin A results in increased apoptotic process], in Ovary, Cell Line, Tumor (PMID 21888390)
